MNXR155181: Transport of Androsterone Sulfate

Reaction: androsterone 3alpha-sulfate [side 1] = androsterone 3alpha-sulfate [side 2]
Mass and charge balanced. Transport between compartments.
Compounds:
- androsterone 3alpha-sulfate (MNXM42074; chebi:133003), C19H29O5S, charge -1, SMILES C[C@]12CC[C@@H](OS(=O)(=O)[O-])C[C@@H]1CC[C@@H]1[C@@H]2CC[C@]2(C)C(=O)CC[C@@H]12

The same reaction in each source database:
- BiGG CE6031t (Transport of Androsterone Sulfate): Androsterone Sulfate [extracellular] = Androsterone Sulfate [cytosol]
- BiGG EX_CE6031_e (Exchange of Androsterone Sulfate): Androsterone Sulfate [model boundary] = Androsterone Sulfate [extracellular]
- VMH CE6031t: androsterone sulfate [cytosol] => androsterone sulfate [extracellular]
